Curated chemical-gene interactions, Comparative Toxicogenomics Database
Organism: Oryctolagus cuniculus

Effects on cell and tissue processes:
- the compound results in increased apoptotic process, in Cornea, Stromal Cells (PMID 31765691)
- the compound results in increased cellular response to DNA damage stimulus, in Cornea, Stromal Cells (PMID 31765691)

Compound: pyranoprofen (MeSH C043940)
